Drug: Molindone (INN)
KEGG drug D08226

## Properties
* Formula: C16H24N2O2
* Exact mass: 276.1838
* Mol weight: 276.37

## Efficacy
* Antipsychotic, Dopamine D2 receptor antagonist

## Targets
* DRD2

## Pathways of the targets
* Neuroactive ligand-receptor interaction (hsa04080)
* Dopaminergic synapse (hsa04728)

## Class
* Neuropsychiatric agent
* DG01478  Dopamine antagonist
* DG01474  Dopamine D2-receptor antagonist

## Classification
* Anatomical Therapeutic Chemical (ATC) classification > N NERVOUS SYSTEM > N05 PSYCHOLEPTICS > N05A ANTIPSYCHOTICS > N05AE Indole derivatives > N05AE02 Molindone
* Drug groups > Neuropsychiatric agent > DG01478  Dopamine antagonist > DG01474  Dopamine D2-receptor antagonist > DG00891  Molindone
* Target-based classification of drugs > G Protein-coupled receptors > Rhodopsin family > Dopamine > DRD2

## Comment
* Same as: C07230
* ATC code: N05AE02
* Chemical structure group: DG00891
* Product (DG00891): D00796<US>

## Cross-references
* CAS: 7416-34-4
* PubChem: 96024914
* LigandBox: D08226
* NIKKAJI: J8.932J
